SEED subsystem: Deoxyribose and Deoxynucleoside Catabolism

Numerous bacteria can use the 2-deoxy-D-ribosyl moiety of 2'-deoxyribonucleosides as the sole carbon and energy source. Genetic and biochemical studies, using Escherichia coli and Salmonella enterica serovar Typhimurium as model organisms, have shown that the catabolic pathway involves four enzymes: thymidine phosphorylase (EC 2.4.2.4), purine nucleoside phosphorylase (EC 2.4.2.1), phosphopentomutase (EC 5.4.2.7), and deoxyriboaldolase (EC 4.1.2.4), encoded by the deoA, deoD, deoB, and deoC genes, respectively. In both organisms the four genes are organized as an operon( the deoCABD operon).
The operon is transcribed from two promoters located 600 bp apart. Transcription initiation of the operon is highly regulated by a complex interplay of three regulatory proteins, of which two, DeoR and CytR, are repressors and the third is the cAMP-receptor protein (CAP). The genes encoding these proteins are unlinked to each other and to the deoCABD operon. The internal inducer for expression of the operon is 2-deoxy-D-ribose 5-phosphate (dRib5P) inactivating DeoR and cytidine (in S. enterica also uridine) inactivating CytR.

========Variant codes:========================

1.0 - Deoxyribose and Deoxynucleoside catabolism as in Escherichia coli (the deoCABD operon);

2.0 - Deoxyribonucleosides utilization as in B.subtilis (DeoD,DeoB,DeoC are nesessary);

3.0 - Deoxyribose catabolism only as in Synechococcus (DeoK and DeoC);

X - variant with missing genes, not clear which one yet.

Literature:
Regulation of expression of the 2-deoxy-D-ribose utilization regulon, deoQKPX, from Salmonella enterica serovar typhimurium. Christensen M Journal of bacteriology 2003 Oct, PMID 14526015